Type: protein
Organism: Homo sapiens

Targets:
- [this protein] down-regulates the activity of H3C1 by demethylation at Lys28. PMID 24561908
- [this protein] down-regulates the activity of Histone H3 (protein family) by demethylation. PMID 24561908
- [this protein] increases the expression of HOXA1 by transcriptional regulation. PMID 24561908
- [this protein] increases the expression of HOXA10 by transcriptional regulation. PMID 24561908
- [this protein] increases the expression of HOXA11 by transcriptional regulation. PMID 24561908
- [this protein] increases the expression of HOXA13 by transcriptional regulation. PMID 24561908
- [this protein] increases the expression of HOXA5 by transcriptional regulation. PMID 24561908
- [this protein] increases the expression of HOXA7 by transcriptional regulation. PMID 24561908
- [this protein] increases the expression of HOXA9 by transcriptional regulation. PMID 24561908
- [this protein] increases the expression of HOXC11 by transcriptional regulation. PMID 24561908
- [this protein] increases the expression of HOXC13 by transcriptional regulation. PMID 24561908
- [this protein] increases the expression of HOXC4 by transcriptional regulation. PMID 24561908
- [this protein] increases the expression of HOXC6 by transcriptional regulation. PMID 24561908
- [this protein] increases the expression of HOXC8 by transcriptional regulation. PMID 24561908
- [this protein] increases the expression of ZBTB16 by transcriptional regulation. PMID 29736013
- [this protein] represses the expression of ELF4 by transcriptional regulation. PMID 29736013
- [this protein] represses the expression of ELK3 by transcriptional regulation. PMID 29736013
- [this protein] represses the expression of ERG by transcriptional regulation. PMID 29736013
- [this protein] represses the expression of ETS2 by transcriptional regulation. PMID 29736013
- [this protein] represses the expression of ETV6 by transcriptional regulation. PMID 29736013
- [this protein] represses the expression of FLI1 by transcriptional regulation. PMID 29736013
- [this protein] represses the expression of SPI1 by transcriptional regulation. PMID 29736013

Regulator: KDM6A
Identifier: O15550
Protein name: Lysine-specific demethylase 6A